Organism: Homo sapiens
Source: HGNC, mainclass

Members (6):
PAGE1, PAGE2, PAGE2B, PAGE3, PAGE4, PAGE5

Category: PAGE family